A human disease entry

Pathogens
  Streptobacillus moniliformis
  Spirillum minus

Drugs
  Penicillin G potassium
  Penicillin G procaine
  Penicillin G sodium

This disease is Rat-bite fever.
KEGG disease H01314
Also called: Haverhill fever
Category: Bacterial infectious disease

Rat-bite fever is a systemic febrile zoonotic illness caused by either Streptobacillus moniliformis, common in Western countries, or Spirillum minus, which is the most prevalent pathogen in Asia. It is manifested by acute relapsing fever with migratory polyarthralgia. It is transmitted from rodents to humans either by rodent urine or from mucosal secretions.

Classification
  Human diseases in ICD-11 classification > 01 Certain infectious or parasitic diseases > Certain zoonotic bacterial diseases > 1B90  Rat-bite fevers
  Genome-based classification of infectious diseases > Bacterial infections > Infections caused by fusobacteria

Cross-references
  ICD-11: 1B90
  MeSH: D011906

References
  Akter R et al. Rat Bite Fever Resembling Rheumatoid Arthritis. Can J Infect Dis Med Microbiol 2016:7270413 (2016) doi:10.1155/2016/7270413
  Gupta M and Oliver TI. Rat-bite Fever (Streptobacillus moniliformis, Sodoku, Spirillum Minor) StatPearls (2020)
